Organism: Parastagonospora nodorum (strain SN15 / ATCC MYA-4574 / FGSC 10173) (Glume blotch fungus) (Phaeosphaeria nodorum)

Member: Molybdopterin synthase sulfur carrier subunit, gene cnxG, UniProt Q0V5W8
  Location: Cytoplasm
  Function: Acts as a sulfur carrier required for molybdopterin biosynthesis. Component of the molybdopterin synthase complex that catalyzes the conversion of precursor Z into molybdopterin by mediating the incorporation of 2 sulfur atoms into precursor Z to generate a dithiolene group. In the complex, serves as sulfur donor by being thiocarboxylated (-COSH) at its C-terminus by UBA4. After interaction with MOCS2B, the sulfur is then transferred to precursor Z to form molybdopterin.
  Evidence for the pathway: by sequence model
Member: Molybdopterin synthase catalytic subunit, gene cnxH, UniProt Q0V713, EC 2.8.1.12
  2 [molybdopterin-synthase sulfur-carrier protein]-C-terminal-Gly-aminoethanethioate + cyclic pyranopterin phosphate + H2O = molybdopterin + 2 [molybdopterin-synthase sulfur-carrier protein]-C-terminal Gly-Gly + 2 H(+) [RHEA:26333]
  Location: Cytoplasm
  Evidence for the pathway: by sequence model

Pathway: molybdopterin biosynthesis (cofactor biosynthesis) in Parastagonospora nodorum (strain SN15 / ATCC MYA-4574 / FGSC 10173) (Glume blotch fungus) (Phaeosphaeria nodorum).
